psoralen + reduced [NADPH--hemoprotein reductase] + O2 = xanthotoxol + oxidized [NADPH--hemoprotein reductase] + H2O + H(+)
Rhea reaction RHEA:68548

Left side:
- psoralen: CHEBI:27616; formula C11H6O3, charge 0; SMILES O=c1ccc2cc3ccoc3cc2o1
- reduced [NADPH--hemoprotein reductase]: GENERIC:11964; reactive part FMNH2 (CHEBI:57618)
- O2 [dioxygen]: CHEBI:15379; formula O2, charge 0; SMILES O=O
Right side:
- xanthotoxol: CHEBI:15709; formula C11H6O4, charge 0; SMILES O=c1ccc2cc3ccoc3c(O)c2o1
- oxidized [NADPH--hemoprotein reductase]: GENERIC:11965; reactive part FMN (CHEBI:58210)
- H2O [water]: CHEBI:15377; formula H2O, charge 0; SMILES O
- H(+) [hydron]: CHEBI:15378; formula H, charge 1; SMILES [H+]
Reaction SMILES (left to right): O=C1C=CC2=C(/C=C3/OC=C/C3=C/2)O1.CC1=C(C)C=C2C(=C1)NC1=C(NC(=O)NC1=O)N2C[C@H](O)[C@H](O)[C@H](O)COP(=O)([O-])[O-].O=O>>O=C1C=CC2=C(O1)/C(O)=C1/O/C=C\C1=C\2.CC1=C(C)C=C2C(=C1)/N=C1/C(=O)[N-]C(=O)N=C1N2C[C@H](O)[C@H](O)[C@H](O)COP(=O)([O-])[O-].[H]O[H].[H+]
Status: approved, chemically balanced.

Enzymes curated in Swiss-Prot (1 proteins, 1 organisms):
- Pastinaca sativa (Wild parsnip) (Anethum pastinaca): CYP71AZ4, Xanthotoxol synthase (A0A2Z5D854; physiological direction left-to-right; experimental; PMID:29971079)

Literature: PMID:29971079
